(2E)-hexadecenoyl-CoA = (9Z)-hexadecenoyl-CoA
Rhea reaction RHEA:28771

Participants:
- (2E)-hexadecenoyl-CoA [(E)-hexadec-2-enoyl-CoA(4−)]: CHEBI:61526; formula C37H60N7O17P3S, charge -4; SMILES CCCCCCCCCCCCC/C=C/C(=O)SCCNC(=O)CCNC(=O)[C@H](O)C(C)(C)COP(=O)([O-])OP(=O)([O-])OC[C@H]1O[C@@H](n2cnc3c(N)ncnc32)[C@H](O)[C@@H]1OP(=O)([O-])[O-]
- (9Z)-hexadecenoyl-CoA [palmitoleoyl-CoA(4−)]: CHEBI:61540; formula C37H60N7O17P3S, charge -4; SMILES CCCCCC/C=C\CCCCCCCC(=O)SCCNC(=O)CCNC(=O)[C@H](O)C(C)(C)COP(=O)([O-])OP(=O)([O-])OC[C@H]1O[C@@H](n2cnc3c(N)ncnc32)[C@H](O)[C@@H]1OP(=O)([O-])[O-]
Reaction SMILES (left to right): CCCCCCCCCCCCC/C=C/C(=O)SCCNC(=O)CCNC(=O)[C@H](O)C(C)(C)COP(=O)([O-])OP(=O)([O-])OC[C@H]1O[C@@H](N2C=NC3=C2N=CN=C3N)[C@H](O)[C@@H]1OP(=O)([O-])[O-]>>CCCCCC/C=C\CCCCCCCC(=O)SCCNC(=O)CCNC(=O)[C@H](O)C(C)(C)COP(=O)([O-])OP(=O)([O-])OC[C@H]1O[C@@H](N2C=NC3=C2N=CN=C3N)[C@H](O)[C@@H]1OP(=O)([O-])[O-]
Status: approved, chemically balanced.

Literature: PMID:12535077
